Organism: not recorded

Reactions catalysed
5-Hydroxy-L-tryptophan + Oxygen => 5-Hydroxy-N-formylkynurenine
Melatonin + Oxygen => Acetyl-N-formyl-5-methoxykynurenamine
Serotonin + Oxygen => Formyl-5-hydroxykynurenamine
L-Tryptophan + Oxygen => N'-Formylkynurenine

Enzyme or complex: Indoleamine 2,3-dioxygenase 1 (IDO1, UniProt F1N7C5)